# FMN regulon

Organism: Clostridium beijerincki NCIMB 8052
Source: RegPrecise 3
Regulator type: RNA regulatory element
Size: 5 genes in 2 operons
Method: comparative genomics reconstruction; positions are relative to the first gene's start codon

Regulated operons:
Operon ribD-ribE-ribBA-ribH
  Element: GAAATCTTCGGGGTT... at -447 (score 111.3)
  ribD (Cbei_1224): Diaminohydroxyphosphoribosylaminopyrimidine deaminase (EC 3.5.4.26) / 5-amino-6-(5-phosphoribosylamino)uracil reductase (EC 1.1.1.193)
  ribE (Cbei_1225): Riboflavin synthase alpha chain (EC 2.5.1.9)
  ribBA (Cbei_1226): 3,4-dihydroxy-2-butanone 4-phosphate synthase / GTP cyclohydrolase II (EC 3.5.4.25)
  ribH (Cbei_1227): 6,7-dimethyl-8-ribityllumazine synthase (EC 2.5.1.9)
Operon ribU
  Element: TATATCTTCAGGGCA... at -306 (score 121.2)
  ribU (Cbei_0464): Substrate-specific component RibU of riboflavin ECF transporter

Biological process: Riboflavin biosynthesis
Effector: Flavin mononucleotide
Regulator family: RF00050
Regulog: FMN - Clostridiaceae
